Organism: Mus musculus

Receptors in cell-cell communication lists:
1. Gpr15 (G protein-coupled receptor 15): listed by ConnectomeDB2025, OmniPath ligrecextra; inferred from the human pair; stimulation; PMID 38918398, 40394646, 28900043, 31675498
2. Susd2 (Sushi domain-containing protein 2): listed by ConnectomeDB2025, OmniPath ligrecextra; inferred from the human pair; PMID 25351403
3. Cxcr4 (C-X-C chemokine receptor type 4): listed by ConnectomeDB2025; inferred from the human pair; PMID 40394646
4. Gpr182: listed by ConnectomeDB2025; inferred from the human pair

Ligand: Gpr15lg
Protein name: Protein GPR15LG